Possible Homo sapiens genes, matched automatically to the figure's text: SMAD3, SMAD2, STAT3, SMAD4, MTOR, CTNNB1, APC

Caption: Aberrantly activated oncogenic signaling pathways in GC. This figure illustrates the aberrant activation of key signaling pathways in GC that drive tumor progression and immune evasion. The figure highlights the following pathways: HER2/ERBB2, PI3K/AKT/mTOR, RAS/RAF/MEK/ERK, Wnt/β‐catenin, NF‐κB, JAK/STAT3, and TGF‐β/SMAD. These pathways promote immune escape and tumor growth through various mechanisms, including upregulation of PD‐L1 expression, suppression of effector T cells and NK cells, reduced immune cell infiltration, and increased immunosuppressive cell populations. MET, FGFR, and Claudin 18.2 may indirectly influence these pathways and further contribute to the immunosuppressive TME. These alterations collectively reshape the TME, impairing the efficacy of ICIs and contributing to immune resistance. Created in https://BioRender.com. AKT, Protein Kinase B; ERBB2, Erythroblastic Oncogene B2; ERK, Extracellular Signal‐Regulated Kinase; FGFR, Fibroblast Growth Factor Receptor; HER2, Human Epidermal Growth Factor Receptor 2; JAK/STAT3, Janus Kinase/Signal Transducer and Activator of Transcription 3; MEK, Mitogen‐Activated Protein Kinase Kinase; MET, Mesenchymal‐Epithelial Transition Factor; mTOR, Mammalian Target of Rapamycin; NF‐κB, Nuclear Factor Kappa‐Light‐Chain‐Enhancer of Activated B Cells; PI3K, Phosphoinositide 3‐Kinase; RAF, Rapidly Accelerated Fibrosarcoma; RAS, Rat Sarcoma Virus; TGF‐β, Transforming Growth Factor‐Beta; Wnt/β‐Catenin, Wingless‐Related Integration Site/Beta‐Catenin
Paper: Current Advances and Future Directions for Sensitizing Gastric Cancer to Immune Checkpoint Inhibitors. Wenke Li, et al. Cancer Med. 2025 Jul;14(14). PMC12277934, F3
Pathway figure: Aberrantly activated oncogenic signaling pathways in GC
